# References for The Plant Cycltide (Cyclotide) Family (TC 1.A.118)

Barbeta, B.L., A.T. Marshall, A.D. Gillon, D.J. Craik, and M.A. Anderson. (2008). Plant cyclotides disrupt epithelial cells in the midgut of lepidopteran larvae. Proc. Natl. Acad. Sci. USA 105: 1221-1225.
Craik, D.J., N.L. Daly, T. Bond, and C. Waine. (1999). Plant cyclotides: A unique family of cyclic and knotted proteins that defines the cyclic cystine knot structural motif. J. Mol. Biol. 294: 1327-1336.
Dutton, J.L., R.F. Renda, C. Waine, R.J. Clark, N.L. Daly, C.V. Jennings, M.A. Anderson, and D.J. Craik. (2004). Conserved structural and sequence elements implicated in the processing of gene-encoded circular proteins. J. Biol. Chem. 279: 46858-46867.
Gruber, C.W., A.G. Elliott, D.C. Ireland, P.G. Delprete, S. Dessein, U. Göransson, M. Trabi, C.K. Wang, A.B. Kinghorn, E. Robbrecht, and D.J. Craik. (2008). Distribution and evolution of circular miniproteins in flowering plants. Plant Cell 20: 2471-2483.
Henriques, S.T., Y.H. Huang, K.J. Rosengren, H.G. Franquelim, F.A. Carvalho, A. Johnson, S. Sonza, G. Tachedjian, M.A. Castanho, N.L. Daly, and D.J. Craik. (2011). Decoding the membrane activity of the cyclotide kalata B1: the importance of phosphatidylethanolamine phospholipids and lipid organization on hemolytic and anti-HIV activities. J. Biol. Chem. 286: 24231-24241.
Huang, Y.H., M.L. Colgrave, N.L. Daly, A. Keleshian, B. Martinac, and D.J. Craik. (2009). The biological activity of the prototypic cyclotide kalata b1 is modulated by the formation of multimeric pores. J. Biol. Chem. 284: 20699-20707.
Poth, A.G., M.L. Colgrave, R.E. Lyons, N.L. Daly, and D.J. Craik. (2011). Discovery of an unusual biosynthetic origin for circular proteins in legumes. Proc. Natl. Acad. Sci. USA 108: 10127-10132.
Svangård, E., R. Burman, S. Gunasekera, H. Lövborg, J. Gullbo, and U. Göransson. (2007). Mechanism of action of cytotoxic cyclotides: cycloviolacin O2 disrupts lipid membranes. J Nat Prod 70: 643-647.
Tam, J.P., Y.A. Lu, J.L. Yang, and K.W. Chiu. (1999). An unusual structural motif of antimicrobial peptides containing end-to-end macrocycle and cystine-knot disulfides. Proc. Natl. Acad. Sci. USA 96: 8913-8918.
Wang, C.K., H.P. Wacklin, and D.J. Craik. (2012). Cyclotides insert into lipid bilayers to form membrane pores and destabilize the membrane through hydrophobic and phosphoethanolamine-specific interactions. J. Biol. Chem. 287: 43884-43898.